Reaction: 2-phosphoglycolate + H2O = glycolate + phosphate
Mass and charge balanced.
Compounds:
- 2-phosphoglycolate (MNXM2074; chebi:58033), C2H2O6P, charge -3, SMILES O=C([O-])COP(=O)([O-])[O-]
- H2O (WATER; mnx:WATER), H2O, charge 0, SMILES [H]O[H]
- glycolate (MNXM222; chebi:29805), C2H3O3, charge -1, SMILES O=C([O-])CO
- phosphate (MNXM9; chebi:43474), HO4P, charge -2, SMILES [H]OP(=O)([O-])[O-]

The same reaction in each source database:
- BiGG: Glycolate C2H3O3 + Phosphate = 2-Phosphoglycolate + H2O H2O
- BiGG: Glycolate C2H3O3 + H+ + Phosphate = 2-Phosphoglycolate + H2O H2O
- BiGG: Phosphate + Glycolate C2H3O3 = H2O H2O + 2-Phosphoglycolate
- KEGG: 2-Phosphoglycolate + H2O <=> Glycolate + Orthophosphate
- MetaCyc: H2O + 2-phosphoglycolate => glycolate + phosphate
- Rhea: 2-phosphoglycolate + H2O = glycolate + phosphate
- SABIO-RK: H2O + 2-Phosphoglycolate = Phosphate + Glycolate
- ModelSEED: H2O + 2-Phosphoglycolate = Phosphate + Glycolate
- VMH: Water + 2-phosphonatoglycolate(3-) => hydrogenphosphate + glycolate

Names: Phosphoglycolate phosphatase; Phosphoglycolate phosphatase, chloroplast; Phosphoglycolate phosphatase, glyoxysomal; 2-phosphoglycolate phosphohydrolase; 2-Phosphoglycolate phosphohydrolase; 2-phosphoglycolate phosphatase; P-glycolate phosphatase; R01334; phosphoglycolate hydrolase; phosphoglycolate phosphatase; phosphoglycollate phosphatase; GPH-RXN.d; GPH-RXN; reac_397; R_PGLYCPg; R_PGLYCPx; N-acylneuraminate-9-phosphatase; bisphosphoglycerate mutase
EC numbers: 3.1.3.18 (phosphoglycolate phosphatase); 3.1.3.29 (N-acylneuraminate-9-phosphatase); 5.4.2.4 (bisphosphoglycerate mutase)
Source identifiers: BiGG PGLYCP, BiGG PGLYCP_1, BiGG PGLYCPh, BiGG PGLYCPx, KEGG R01334, MetaCyc GPH-RXN, Rhea 14369, SABIO-RK 433, ModelSEED rxn00980, ModelSEED rxn19871, ModelSEED rxn30689, ModelSEED rxn34260, ModelSEED rxn35247, VMH PGLYCP
MetaNetX MNXR102543
